Pathway figure: Flavor metabolic pathways of macromolecules during CTL fermentation
Paper: Integrated microbiology and metabolomics analysis reveal the fermentation process and the flavor development in cigar tobacco leaf. Guanghai Zhang, et al. Microbiol Spectr. 2025 Jun;13(6). PMC12131730, F5

Caption: Potential flavor metabolic pathways of macromolecules during CTL fermentation. The red means the metabolite content is significantly upregulated (F0 vs. F5); green means significantly downregulated; and blue means no significant change
